# AFF4 (ALF transcription elongation factor 4)

Organism: Homo sapiens
Source: HTRIdb
Content: experimentally verified transcription factor binding to human genes, grouped by technique and paper

Chromatin Immunoprecipitation, PMID 19340300 (1):
- CDKN2A (cyclin dependent kinase inhibitor 2A)
